2-phenyl-4-oxohydroquinoline
Homo sapiens, Comparative Toxicogenomics Database, MeSH C084179

2-phenyl-4-oxohydroquinoline analog affects the expression of protein:
- CCNB1, FBXO5, PTTG1 (PMID 27769712)

2-phenyl-4-oxohydroquinoline analog results in increased phosphorylation of protein:
- AKT1, MTOR (PMID 27769712)

Effects on cell and tissue processes:
- 2-phenyl-4-oxohydroquinoline analog results in decreased cell population proliferation, in Prostate, Cell Line, Tumor (PMID 27769712)
- 2-phenyl-4-oxohydroquinoline analog results in decreased cell population proliferation, in Prostate, Cell Line, Transformed (PMID 27769712)
- Sirolimus promotes the reaction [2-phenyl-4-oxohydroquinoline analog results in decreased cell population proliferation], in Prostate, Cell Line, Tumor (PMID 27769712)
- 2-phenyl-4-oxohydroquinoline analog results in increased cytoplasmic microtubule depolymerization, in Prostate, Cell Line, Tumor (PMID 27769712)
- 2-phenyl-4-oxohydroquinoline analog results in increased negative regulation of mitotic cell cycle, in Prostate, Cell Line, Tumor (PMID 27769712)
- AKT1 protein affects the reaction [2-phenyl-4-oxohydroquinoline analog results in increased negative regulation of mitotic cell cycle], in Prostate, Cell Line, Tumor (PMID 27769712)
- MTOR protein affects the reaction [2-phenyl-4-oxohydroquinoline analog results in increased negative regulation of mitotic cell cycle], in Prostate, Cell Line, Tumor (PMID 27769712)
